FANCD2
Type: protein
Organism: Homo sapiens
Identifier: Q9BXW9
Protein name: Fanconi anemia group D2 protein

Targets:
1. FANCD2 up-regulates the activity of BRCA2 by binding; regulator modified by phosphorylation:Ser331. PMID 19861535
2. FANCD2 is a component of D1-D2-G-X3 complex (complex). PMID 18212739
3. FANCD2 is a component of Fanconi anemia ID complex (complex). PMID 17412408
4. FANCD2 up-regulates the activity of BRCA2 by relocalization. PMID 15199141